Relations of Homo sapiens CDK5RAP1 in Comparative Toxicogenomics Database, through Pathway Commons

CDK5RAP1 is affected by Arsenic [PMID 25304211]; N(alpha)-methyl-L-tryptophan [PMID 31054353]; acrolein [PMID 32699268]; all-trans-retinoic acid [PMID 33167477]; alpha-pinene [PMID 32699268]; benzo[a]pyrene [PMID 27901495]; cannabidiol [PMID 27918106]; cyclosporin A [PMID 25562108]; doxorubicin [PMID 29803840]; isotretinoin [PMID 20436886]; methyl methanesulfonate [PMID 23649840]; ozone [PMID 32699268, 35430440]; valproic acid [PMID 29154799]; volatile organic compound [PMID 32699268].